nrdHIEF
Escherichia coli K-12 MG1655, RegulonDB 14.5

Location: 2800723-2804461, forward strand
Promoter sequences: the transcription start is the capital letter

Genes in order:
1. nrdH (b2673): glutaredoxin-like protein NrdH
2. nrdI (b2674): dimanganese-tyrosyl radical cofactor maintenance flavodoxin NrdI
3. nrdE (b2675): ribonucleoside-diphosphate reductase 2 subunit α
4. nrdF (b2676): ribonucleoside-diphosphate reductase 2 subunit β

Transcription units:
- nrdH, nrdI, nrdE, nrdF, from promoter nrdHp (sigma70), start -67 from nrdH, sequence ccactatttgctatatattgtgtggttgaatcttttttcaactacatctagtatctctgtAtcaacagagagacaacccga; activated by IscR; repressed by [2Fe-2S] cluster, NrdR-Zn2+ATP-dATP, Cra. Strong evidence, PMID 8820648, 31823602, 21338418.
